Reactions recorded in ECMDB (Escherichia coli K-12 MG1655)

N-Acetylornithine + Oxoglutaric acid <= N-Acetyl-L-glutamate 5-semialdehyde + L-Glutamate (PMID 22102590)
Glycerol 3-phosphate + Ubiquinone-8 => Dihydroxyacetone phosphate + Ubiquinol-8 (PMID 21988831)
Water + an acyl phosphate => Phosphate + a carboxylate + Hydrogen ion
Adenosine + Water => D-ribose + Adenine
S-Ribosyl-L-homocysteine + Adenine <= S-Adenosylhomocysteine + Water (R00194)
Adenosine monophosphate + Adenosine triphosphate <=> ADP
Adenosine triphosphate => Cyclic AMP + Pyrophosphate
Adenosine triphosphate + Phosphoribosylformylglycineamidine => Hydrogen ion + ADP + Phosphate + 5-Aminoimidazole ribonucleotide (R04208)
Oxoglutaric acid + L-Alanine <=> L-Glutamate + Pyruvic acid (PMID 22102590)
a primary alcohol + NAD <=> an aldehyde + NADH + Hydrogen ion
Ethanol + NAD <=> Acetaldehyde + NADH + Hydrogen ion
D-Glucose <=> b-D-Glucose
a 1,4-α-D-glucan + Water => a 1,4-α-D-glucan + Maltopentaose
NAD + D-Altronate <=> Hydrogen ion + NADH + D-tagaturonate (PMID 22102590)
D-Altronate => Water + 2-Keto-3-deoxy-D-gluconic acid
Aminoacetone + Water + Oxygen => Hydrogen ion + Pyruvaldehyde + Ammonia + Hydrogen peroxide (R02529)
Water + Oxygen + Phenylethylamine => Hydrogen ion + Hydrogen peroxide + Ammonia + Phenylacetaldehyde (R02613; PMID 22102590)
Adenosine monophosphate + Water => Adenosine + Phosphate
Maltotriose + D-Maltose <=> Maltotetraose + b-D-Glucose
Chorismate + L-Glutamine => Hydrogen ion + 2-Aminobenzoic acid + Pyruvic acid + L-Glutamate (R00986)
L-Arginine + Succinyl-CoA => Hydrogen ion + N2-Succinyl-L-arginine + Coenzyme A
L-arginino-succinate <=> L-Arginine + Fumaric acid
Water + a phenol sulfate <=> Sulfate + a phenol
Ammonia + L-Aspartic acid + Adenosine triphosphate => L-Asparagine + Pyrophosphate + Adenosine monophosphate (R00483; PMID 22102590)
L-Aspartic acid + Oxoglutaric acid <=> Oxalacetic acid + L-Glutamate (PMID 22102590)
L-Asparagine + Water => Hydrogen ion + L-Aspartic acid + Ammonia (R00485; PMID 22102590)
L-Aspartic acid <=> Hydrogen ion + Fumaric acid + Ammonia (R00490; PMID 22102590)
Betaine aldehyde + NAD + Water => Hydrogen ion + Betaine + NADH (R02565)
Water + a β-lactam => a substituted β-amino acid
L-Leucine + Oxoglutaric acid <=> Ketoleucine + L-Glutamate (PMID 22102590)
Cob(I)yrinate a,c diamide + Adenosine triphosphate => Adenosyl cobinamide + Triphosphate
Ammonia + Carbon dioxide + Adenosine triphosphate <= Hydrogen ion + Carbamoylphosphate + ADP (R00150; PMID 22102590)
a carboxylic ester + Water => an alcohol + a carboxylate + Hydrogen ion
an L-1-phosphatidyl-glycerol <=> a cardiolipin + Glycerol
L-Carnitinyl-CoA => Crotonobetainyl-CoA + Water
a CDP-diacylglycerol + Water <=> PA(16:0/16:0) + Cytidine monophosphate + Hydrogen ion
Cytidine triphosphate + PA(16:0/16:0) + Hydrogen ion => Pyrophosphate + a CDP-diacylglycerol
Choline + an oxidized electron acceptor => Betaine aldehyde + a reduced electron acceptor
5-O-(1-Carboxyvinyl)-3-phosphoshikimate => Phosphate + Chorismate (R01714)
3-Oxo-5,6-dehydrosuberyl-CoA + Coenzyme A <=> 5-Carboxy-2-pentenoyl-CoA + Acetyl-CoA (R09839; PMID 21988831)
Chorismate => 4-Hydroxybenzoic acid + Pyruvic acid (R01302)
Adenosine triphosphate + Cob(I)alamin => Adenosylcobalamin + Triphosphate
Adenosylcobinamide-GDP + N1-(5-Phospho-a-D-ribosyl)-5,6-dimethylbenzimidazole => adenosylcobalamin 5'-phosphate + Guanosine monophosphate + Hydrogen ion
3-Deoxy-D-manno-octulosonate + Cytidine triphosphate => CMP-3-Deoxy-D-manno-octulosonate + Pyrophosphate
gamma-Butyrobetainyl-CoA + an oxidized electron acceptor <=> Crotonobetainyl-CoA + a reduced electron acceptor
a nucleoside 2',3'-cyclic phosphate + Water => a nucleoside 3'-phosphate + Hydrogen ion
L-Cystathionine + Water => Hydrogen ion + Pyruvic acid + Ammonia + L-Homocysteine (R01286; PMID 22102590)
Water + Deoxycytidine => Ammonia + Deoxyuridine (R02485)
D-Alanine + Adenosine triphosphate => Hydrogen ion + D-Alanyl-D-alanine + Phosphate + ADP
Water + dCTP => Ammonia + Deoxyuridine triphosphate (R02325; PMID 22102590)
Ethanol + NAD <=> Acetaldehyde + Hydrogen ion + NADH (R00754; PMID 21988831)
D-Cysteine + Water <=> Pyruvic acid + Hydrogen sulfide + Ammonia + Hydrogen ion (R01874; PMID 22102590)
2-Dehydro-3-deoxy-D-galactonate + Adenosine triphosphate => Hydrogen ion + 2-Dehydro-3-deoxy-D-galactonate-6-phosphate + ADP
2-Keto-3-deoxy-D-gluconic acid + Adenosine triphosphate => Hydrogen ion + 2-Keto-3-deoxy-6-phosphogluconic acid + ADP
Dephospho-CoA + Adenosine triphosphate => Hydrogen ion + Coenzyme A + ADP
Diaminopimelic acid <=> meso-diaminopimelate
an aliphatic α,ω-diamine + Oxoglutaric acid <=> an aliphatic ω-aminoaldehyde + L-Glutamate
(2E)-Decenoyl-CoA + NADP <=> Hydrogen ion + trans-Delta2, cis-delta4-decadienoyl-CoA + NADPH
NADP + Tetrahydrofolic acid <= Hydrogen ion + NADPH + Dihydrofolic acid
L-Glutamate + 7,8-Dihydropteroic acid + Adenosine triphosphate => Hydrogen ion + Dihydrofolic acid + Phosphate + ADP